Relations of Homo sapiens SLC17A7 in HumanCyc, through Pathway Commons
The pairs below are inferred automatically from reactions and complexes. Any citations are for those, not for the pair itself.

SLC17A7 catalyses a step that follows the step catalysed by AADAT [PMID 12126930, 18620547]; AASS [PMID 235294, 1169916, 10775527]; ABAT [PMID 7851425, 11238307]; ALDH4A1 [PMID 3944130, 8621661, 22516612]; ASNS [PMID 2564390, 2886907, 8632143, 11001057, 11432869, 11698620 and 4 more]; BCAT1 [PMID 6933702, 8632143, 9165094, 11001057, 11432869, 11698620 and 5 more]; BCAT2 [PMID 6933702, 11170829]; CAD [PMID 19472, 4684686, 8619816, 8632143, 11001057, 11432869 and 5 more]; CISD1 [PMID 36194135]; CTPS1 [PMID 8632143, 10899599, 11001057, 11698620, 12151341, 16179339 and 2 more]; CTPS2 [PMID 8632143, 10899599, 11001057, 11432869, 11698620, 12151341 and 5 more]; FTCD [PMID 7901203, 8632143, 10773664, 11001057, 11432869, 11698620 and 5 more]; GFPT1 [PMID 1460020, 8632143, 10198162, 11001057, 11432869, 11698620 and 6 more]; GFPT2 [PMID 1460020, 8632143, 10198162, 11001057, 11432869, 11698620 and 6 more]; GGT5 [PMID 9080, 19463, 2573352, 8632143, 8813074, 11001057 and 8 more]; GLS [PMID 10719215]; GLS2 [PMID 17267261]; GMPS [PMID 7706277, 8089153, 8632143, 11001057, 11432869, 11698620 and 5 more]; GOT1 [PMID 2225456, 2241899, 3346220, 6930651, 7113743, 7460273 and 11 more]; GOT1L1; GOT2 [PMID 17442055, 21998747]; GPT [PMID 1931970, 11432869, 11863375, 12811560, 15383652]; GPT2 [PMID 11432869, 11863375, 12811560, 15383652]; KYAT1 [PMID 8908429, 10559215, 10756023, 11432869, 12811560, 13357462 and 3 more]; KYAT3.
SLC17A7 catalyses a step that follows the step catalysed by NADSYN1 [PMID 8632143, 11001057, 11432869, 11698620, 12151341, 12547821 and 3 more]; OPLAH [PMID 8632143, 9516961, 9751079, 11001057, 11432869, 11698620 and 5 more]; PFAS [PMID 8110788, 8632143, 11001057, 11698620, 12151341, 18215623 and 1 more]; PPAT [PMID 762062, 4348202, 4726295, 8106516, 8380692, 8632143 and 9 more]; PSAT1 [PMID 12633500]; SLC1A1 [PMID 7914198, 8632143, 11001057, 11242046, 11432869, 11698620 and 7 more]; SLC1A2 [PMID 7521911, 8632143, 11001057, 11242046, 11432869, 11698620 and 8 more]; SLC1A3 [PMID 8632143, 11001057, 11242046, 11698620, 12151341, 14730707 and 3 more]; SLC1A6 [PMID 8632143, 11001057, 11242046, 11432869, 11698620, 12151341 and 6 more]; TAT [PMID 6128088, 7999802, 8632143, 11001057, 11698620, 12151341 and 4 more].
SLC17A7 controls transport of the chemical L-glutamate(1-) [PMID 8632143, 9701566, 10440375, 11001057, 11432869, 11698620 and 11 more].